MetaCyc pathway class: Ellagitannin Biosynthesis

ModelSEED biochemistry holds 4 reactions in this class.

Broader classes: Hydrolyzable Tannin Biosynthesis; Phenylpropanoid Derivative Biosynthesis; Secondary Metabolite Biosynthesis

Reactions placed directly in the class:
rxn25104 | RXN-8719.c | O2 + 2 H+ + Pentagalloyl-beta-D-glucose => 2 H2O + Eugeniin | EC 1.10.3.-
rxn25105 | RXN-8720.c | O2 + 5 H+ + 2 Eugeniin => 3 H2O + cornusiin E | EC 1.10.3.-
rxn42929 | unnamed reaction | O2 + 2 Pentagalloyl-beta-D-glucose => 2 H2O + 2 Eugeniin
rxn41158 | unnamed reaction | O2 + 4 Eugeniin => 2 H2O + 2 cornusiin E